usnate biosynthesis

Organisms with evidence: Evernia, Ramalina, Lecanora, Alectoria (lichen), Cladonia, Usnea
Source: PlantCyc 17.0

Steps:
1. CO2 + acetyl-CoA => H+ + malonyl-CoA (EC 4.1.1.9; MALONYL-COA-DECARBOXYLASE-RXN)
   no enzyme is linked to this step in the database
2. malonyl-CoA => methylphoracetophenone (RXN-9127)
   no enzyme is linked to this step in the database
3. methylphoracetophenone => H+ + hydratedusnate (RXN-9128)
   no enzyme is linked to this step in the database
4. hydratedusnate => (-)-usnate + H2O (RXN-9129)
   no enzyme is linked to this step in the database

Identifier: PWY-5810
Pathway class: Polyketide Biosynthesis
Expected taxonomic range: Lecanorales
References: PMID 12453567

Summary:
Usnic acid is the most extensively studied secondary metabolite from lichen. It has been used as an active ingredient or as a preservative in creams, toothpaste, mouthwash, deodorants and sunscreen products. It also exhibit antimicrobial activity against human and plant pathogens. It is a yellowish substance produced by the fungal partner of the lichen. Theexperimental evidence for the pathway is based on the radio tracer analysis.
